Relations of Homo sapiens ACLY in PathBank, through Pathway Commons
The pairs below are inferred automatically from reactions and complexes. Any citations are for those, not for the pair itself.

ACLY catalyses a step that follows the step catalysed by AANAT [PMID 1371749, 2295639, 8661026, 10722724, 13084583, 22102020 and 6 more]; AGPAT1 [PMID 838734, 1371749, 2295639, 9212163, 9461603, 15367102 and 15 more]; ATP5F1A; ATP5F1B; ATP5F1C; ATP5F1D; ATP5F1E; ATP5MC2; ATP5PB; AWAT1 [PMID 22718913]; BAAT [PMID 1371749, 2037576, 2295639, 8034703, 9153233, 10092594 and 19 more]; DGAT1 [PMID 1371749, 2295639, 9756920, 11481335, 11672446, 14521909 and 8 more]; FASN [PMID 1371749, 2295639, 2669958, 7567999, 11756679, 12689621 and 8 more]; HIBCH [PMID 2295639, 8824301, 13457352, 22718913]; MT-ATP6; NAT2 [PMID 1371749, 9024171, 19842618, 22102020, 22718913, 23932781 and 4 more]; SLC27A5.
ACLY catalyses a step that precedes the step catalysed by AANAT [PMID 1371749, 2295639, 8661026, 10722724, 13084583, 22102020 and 6 more]; ACAT1 [PMID 17371050, 22718913]; ACAT2 [PMID 1371749, 2295639, 7911016, 9380443, 15733928, 22102020 and 6 more]; ACOT12 [PMID 2295639, 6109001, 16951743, 16951744, 22718913]; AK3; AWAT1; DGAT1; FASN [PMID 1371749, 2295639, 2669958, 11756679, 12689621, 15507492 and 6 more]; GNPNAT1 [PMID 1371749, 2295639, 18675810, 22102020, 22718913, 23932781 and 4 more]; GOT1 [PMID 2225456, 2295639, 6930651, 7460273, 22718913]; HMGCS1 [PMID 1358203, 1371749, 2295639, 7913309, 22102020, 22718913 and 5 more]; HMGCS2 [PMID 1358203, 2295639, 7893153, 22718913]; ITPK1; MDH2 [PMID 20167786, 22718913]; NAT2 [PMID 1371749, 9024171, 19842618, 22102020, 22718913, 23932781 and 4 more]; NME6; PCK1 [PMID 1371749, 2295639, 2981716, 8325643, 11851336, 13438893 and 10 more]; PIK3CA.